MNXR202442: reaction in the MetaNetX namespace

Reaction: L-aspartate [side 1] + L-tryptophan [side 2] = L-aspartate [side 2] + L-tryptophan [side 1]
Mass and charge balanced. Transport between compartments.
Compounds:
- L-aspartate (MNXM1364497; chebi:29991), C4H6NO4, charge -1, SMILES [NH3+][C@@H](CC(=O)[O-])C(=O)[O-]
- L-tryptophan (MNXM741553; chebi:57912), C11H12N2O2, charge 0, SMILES [NH3+][C@@H](CC1=CNC2=C1C=CC=C2)C(=O)[O-]

The same reaction in each source database:
- Rhea 76335: L-tryptophan(out) + L-aspartate(in) = L-tryptophan(in) + L-aspartate(out)
